EPSTI1: innate immunity interactions
Curated in InnateDB. Organism: Homo sapiens.

- Bcl11b interacts with EPSTI1 (physical association; Bcl11b dna, EPSTI1 dna). chromatin immunoprecipitation assay, epithelial cell, embryonic kidney cell line, PMID 24623795
- CCNT1 interacts with EPSTI1 (physical association; EPSTI1 dna). chromatin immunoprecipitation assay, epithelial cell, embryonic kidney cell line, PMID 24623795
- CDK9 interacts with EPSTI1 (physical association; EPSTI1 dna). chromatin immunoprecipitation assay, epithelial cell, embryonic kidney cell line, PMID 24623795
- EPSTI1 interacts with POLR2F (transcriptional regulation; EPSTI1 dna). chromatin immunoprecipitation assay, lymphocyte, Burkitt lymphoma cell line, PMID 23994473
- HEXIM1 interacts with EPSTI1 (physical association; EPSTI1 dna). chromatin immunoprecipitation assay, epithelial cell, embryonic kidney cell line, PMID 24623795